MNXR143175: Inositol phosphorylceramide ceramide 3 26C phospholipase C

Reaction: Inositol phosphorylceramide ceramide 3 26C (yeast specific) (MNXM11889) + 100 H2O (WATER) = 100 1D-myo-inositol 1-phosphate (MNXM1364687) + 100 Ceramide 3 Phytosphingosinen C260OH (MNXM5081)
Not balanced or not checked.
Compounds:
- Inositol phosphorylceramide ceramide 3 26C (yeast specific) (MNXM11889; biggM:ipc326_SC)
- H2O (WATER; mnx:WATER), H2O, charge 0, SMILES [H]O[H]
- 1D-myo-inositol 1-phosphate (MNXM1364687; chebi:58433), C6H11O9P, charge -2, SMILES O=P([O-])([O-])O[C@@H]1[C@H](O)[C@H](O)[C@@H](O)[C@H](O)[C@H]1O
- Ceramide 3 Phytosphingosinen C260OH (MNXM5081; biggM:cer3_26)

The same reaction in each source database:
- BiGG IPC326PLC_SC (Inositol phosphorylceramide ceramide 3 26C phospholipase C): H+ + 1D-myo-Inositol 1-phosphate + Ceramide 3  Phytosphingosinen C260OH  C44H89NO5 = H2O H2O + 0.01 Inositol phosphorylceramide  ceramide 3  26C   yeast specific C5000H9900N100O1300P100
